A KEGG ortholog group

Reactions catalysed:
* N-Acetylmuramate + Protein N(pi)-phospho-L-histidine <=> N-Acetylmuramic acid 6-phosphate + Protein histidine (R08559)

Pathways:
* Amino sugar and nucleotide sugar metabolism (map00520)
* Phosphotransferase system (PTS) (map02060)

Functional classification:
* KEGG Orthology (KO) > Brite Hierarchies > Protein families: signaling and cellular processes > Transporters
* Enzymes > 2. Transferases > 2.7  Transferring phosphorus-containing groups > 2.7.1  Phosphotransferases with an alcohol group as acceptor > 2.7.1.192  protein-Npi-phosphohistidine---N-acetylmuramate phosphotransferase
* Transporters > Phosphotransferase system (PTS) > Enzyme II > N-Acetylmuramic acid-specific II component

This ortholog is N-acetylmuramic acid PTS system EIICB component.
KEGG ortholog K11192
Symbol: murP
EC: 2.7.1.192

Genes in model organisms:
* Escherichia coli K-12 MG1655: murP

Cross-references:
* COG: COG1263 COG1264
* GO: 0008982 0090588
* TC: 4.A.1.2.7

References:
* Uehara T et al. MurQ Etherase is required by Escherichia coli in order to metabolize anhydro-N-acetylmuramic acid obtained either from the environment or from its own cell wall. J Bacteriol 188:1660-2 (2006) doi:10.1128/JB.188.4.1660-1662.2006
